Two initiation pathways, triggered by separate events, converge to execute apoptosis
A lysosomal protease enters the death scene. Guy S. Salvesen. J Clin Invest. 2001 Jan 1;107(1):21-23. PMC198551, F1

Two initiation pathways, triggered by separate events, converge to execute apoptosis. The extrinsic pathway (lighter shading) encompasses the extracellular ligation of death receptors by their cognate ligands, resulting in receptor clustering, adapter recruitment, and activation of the apical protease caspase 8. Thus, death receptors act as a conduit for the transmission of extracellular death signals into the cell’s interior. The intrinsic pathway (darker shading) responds primarily to cellular stress (ionizing radiation, cytotoxic drugs, etc.), with the mitochondrion acting as an important integrator. Pro- and antiapoptotic members of the Bcl-2 family (Bax and Bcl-2 serve as examples) regulate the lethal stress-response threshold. Activation of the apical protease caspase 9 occurs when it is driven into an active conformation by its cofactor Apaf-1, which itself requires prior binding to cytochrome c. Both pathways activate the executioner proteases caspases 3 and 7. The proapoptotic Bcl-2 family member Bid is at an intersection between the two initiation pathways. An important feature of the extrinsic pathway is that several receptors, in response to their cognate ligands, converge their death signals by activating caspase 8. Now, new evidence () proposes a role for the lysosomal protease cathepsin B in the extrinsic pathway triggered by TNF-α.

Candidate Homo sapiens genes, from OCR of the figure and alias matching: CASP5, BCL2, TNFRSF10D, CASP7, CASP4, TNFRSF10A, CASP6, CASP10, APAF1, TNFRSF10B, CASP3, CASP9, FAS, BID, TNFRSF10C, CASP14, TNFRSF1B, CASP1, CASP2, TNFRSF1A, CASP8, CASP12
